Activation of the pre-replicative complex

Organism: Homo sapiens
Source: Reactome R-HSA-68962; GO: DNA replication initiation (GO:0006270)

In S. cerevisiae, two ORC subunits, Orc1 and Orc5, both bind ATP, and Orc1 in addition has ATPase activity. Both ATP binding and ATP hydrolysis appear to be essential functions in vivo. ATP binding by Orc1 is unaffected by the association of ORC with origin DNA (ARS) sequences, but ATP hydrolysis is ARS-dependent, being suppressed by associated double-stranded DNA and stimulated by associated single-stranded DNA. These data are consistent with the hypothesis that ORC functions as an ATPase switch, hydrolyzing bound ATP and changing state as DNA unwinds at the origin immediately before replication. It is attractive to speculate that ORC likewise functions as a switch as human pre-replicative complexes are activated, but human Orc proteins are not well enough characterized to allow the model to be critically tested. mRNAs encoding human orthologs of all six Orc proteins have been cloned, and ATP-binding amino acid sequence motifs have been identified in Orc1, Orc4, and Orc5. Interactions among proteins expressed from the cloned genes have been characterized, but the ATP-binding and hydrolyzing properties of these proteins and complexes of them have not been determined.
Evidence (PubMed): 12169736, 9829972, 10801458, 7502077, 9038340, 9353276, 11779870, 9765232, 11395502, 10402192, 10970868, 11459976, 11323433

Parent pathway: G1/S Transition; DNA Replication Pre-Initiation

Steps in order:

Step 1. Mcm10 associates with the pre-replicative complex, stabilizing Mcm2-7
Inputs: preRC + Mcm10
Outputs: MCM10:pre-replicative complex
Location: nucleoplasm
MCM10 is required for human DNA replication. In S. cerevisiae, Mcm10, like Mcm2-7, is required for minichromosome maintenance, but Mcm10 has no sequence homology with these other proteins (Merchant et al., 1997). Genetic studies have demonstrated that Mcm10 is required for DNA replication in S. pombe (Aves et al., 1998) and S. cerevisiae cells (Homesley et al., 2000) and immunodepletion of XlMcm10 interferes with DNA replication in Xenopus egg extracts (Wohlschlegel et al., 2002). Human Mcm10 interacts with chromatin in G1 phase and then dissociates during G2 phase. In S. cerevisiae, Mcm10 has been shown to localize to origins during G1 (Ricke and Bielinsky, 2004), and it may stabilize the association of Mcm2-7 with the pre-replicative complex (Sawyer et al., 2004). This timing of association is consistent with studies that demonstrate that, in Xenopus egg extracts, Mcm10 is required for association of Cdc45, but not Mcm2-7 with chromatin. Biochemical evidence that Mcm10 plays a direct role in the activation of the pre-replicative complex includes the requirement for SpMcm10 in the phosphorylation of the Mcm2-7 complex by DDK (Lee et al., 2004) and the fact that SpMcm10 binds and stimulates DNA polymerase alpha activity (Fien et al., 2004).
Where:
  preRC = complex of MCM2-7, CDT1:CDC6:ORC:origin complex
  MCM2-7 = complex of MCM3:MCM5, MCM2:MCM4:MCM6:MCM7
  MCM3:MCM5 = complex of Mcm3, Mcm5
  MCM2:MCM4:MCM6:MCM7 = complex of MCM4:MCM6:MCM7, Mcm2
  MCM4:MCM6:MCM7 = complex of Mcm6, Mcm4, Mcm7
  CDT1:CDC6:ORC:origin complex = complex of CDC6:ORC:origin complex, CDT1
  CDC6:ORC:origin complex = complex of ORC:origin of replication, CDC6
  ORC:origin of replication = complex of Orc3, Orc4, p-T195-ORC6, Orc1, Orc2 associated with MCM8, origin of replication, Orc5
  p-T195-ORC6: with O-phospho-L-threonine at 195
  Orc2 associated with MCM8 = complex of MCM8, Orc2
  MCM10:pre-replicative complex = complex of Mcm10, preRC
Evidence (PubMed): 11095689, 9745018, 10783164, 15201046, 11282021, 12604790, 15494305, 9154825, 14766746, 11864598
Leads to: step 2

Step 2. Cdt1 is displaced from the pre-replicative complex
Inputs: MCM10:pre-replicative complex
Outputs: CDT1 + MCM10:active pre-replicative complex
Location: nucleoplasm
At the beginning of this reaction, 1 molecule of 'Mcm10:pre-replicative complex' is present. At the end of this reaction, 1 molecule of 'Mcm10:active pre-replicative complex', and 1 molecule of 'CDT1' are present.
This reaction takes place in the 'nucleus'.
Where:
  MCM10:active pre-replicative complex = complex of Mcm10, active pre-replicative complex
  active pre-replicative complex = complex of MCM2-7, CDC6:ORC:origin complex
Evidence (PubMed): 12045100
Leads to: step 9, step 3

Step 3. CDK and DDK associate with the Mcm10:pre-replicative complex
Inputs: DDK + CDK + MCM10:active pre-replicative complex
Outputs: CDK:DDK:MCM10:active pre-replicative complex
Location: nucleoplasm
At the beginning of this reaction, 1 molecule of 'Mcm10:active pre-replicative complex', 1 molecule of 'DDK', and 1 molecule of 'CDK' are present. At the end of this reaction, 1 molecule of 'CDK:DDK:Mcm10:pre-replicative complex' is present.
This reaction takes place in the 'nucleus'.
Where:
  DDK = complex of Dbf4, Cdc7
  CDK = complex of Cdk2, cyclin
  CDK:DDK:MCM10:active pre-replicative complex = complex of DDK, CDK, MCM10:active pre-replicative complex
Evidence (PubMed): 10523313, 10373557
Leads to: step 8, step 4

Step 4. Cdc45 associates with the pre-replicative complex at the origin
Inputs: Cdc45 + CDK:DDK:MCM10:active pre-replicative complex
Outputs: CDK:DDK:MCM10:active pre-replicative complex:CDC45
Location: nucleoplasm
Once the Mcm2-7 complex has been assembled onto the origin of replication, the next step is the assembly of Cdc45, an essential replication protein, in late G1. The assembly of Cdc45 onto origins of replication forms a complex distinct from the pre-replicative complex, sometimes called the pre-initiation complex. The assembly of Cdc45 onto origins correlates with the time of initiation. Like the Mcm2-7 proteins, Cdc45 binds specifically to origins in the G1 phase of the cell cycle and then to non-origin DNA during S phase and is therefore thought to travel with the replication fork. Indeed, S. cerevisiae Cdc45 is required for DNA replication elongation as well as replication initiation. Cdc45 is required for the association of alpha DNA polymerase:primase with chromatin. Based on this observation and the observation that in S. cerevisiae, cCdc45 has been found in large complexes with some components of Mcm2-7 complex, it has been suggested that Cdc45 plays a scaffolding role at the replication fork, coupling Pol-alpha:primase to the replication fork through the helicase. Association of Cdc45 with origin DNA is regulated in the cell cycle and its association is dependent on the activity of cyclin-dependent kinases but not the Cdc7/Dbf4 kinase. In Xenopus egg extracts, association of Cdc45 with chromatin is dependent on Xmus101. TopBP1, the human homolog of Xmus1, is essential for DNA replication and interacts with DNA polymerase epsilon, one of the polymerases involved in replicating the genome. TopBP1 homologs have been found in S. cerevisiae and S. pombe. Sld3, an additional protein required for Cdc45 association with chromatin in S. cerevisiae and S. pombe, has no known human homolog.
Where:
  CDK:DDK:MCM10:active pre-replicative complex:CDC45 = complex of Cdc45, CDK:DDK:MCM10:active pre-replicative complex
Evidence (PubMed): 11296242, 9335335, 10790374, 12438414, 11756551, 10757793, 7708676, 10518787, 10430907, 9554851, 9660782
Follows, from another pathway: CDC45 gene expression is stimulated by E2F1 (in G1/S-Specific Transcription)
Leads to: step 5

Step 5. DNA Replication Factor A (RPA) associates with the pre-replicative complex at the origin
Inputs: RFA + CDK:DDK:MCM10:active pre-replicative complex:CDC45
Outputs: CDK:DDK:MCM10:active pre-replicative complex:CDC45:RPA1-4
Location: nucleoplasm
After pre-RC assembly and Cdc45 association with the origin of replication, Replication Protein A (RPA) also associates with chromatin. RPA is a heterotrimeric complex containing p70, p34, and p11 subunits, and also is required for DNA recombination and DNA repair. The p70 subunit of RPA binds to the primase subunits of Pol alpha:primase. The p70 and p34 subunits of RPA are phosphorylated in a cell cycle-dependent manner. RPA is a single-strand DNA (ssDNA) binding protein and its association with chromatin at this stage suggests that DNA is partially unwound. This suggestion has been confirmed by detection of ssDNA in budding yeast origins of replication using chemical methods.
Where:
  RFA = complex of RPA4, RPA1, RPA2, RPA3
  CDK:DDK:MCM10:active pre-replicative complex:CDC45:RPA1-4 = complex of RFA, CDK:DDK:MCM10:active pre-replicative complex:CDC45
Evidence (PubMed): 9242902, 10473346, 10757793, 10882098, 1311258, 2200738
Leads to: step 7, step 6

Step 6. DNA polymerase epsilon binds at the origin
Inputs: origin of replication + DNA polymerase epsilon
Outputs: DNA polymerase epsilon:origin complex
Location: nucleoplasm
Positive regulators: CDK:DDK:MCM10:active pre-replicative complex:CDC45:RPA1-4
At the beginning of this reaction, 1 molecule of 'origin of replication', and 1 molecule of 'DNA polymerase epsilon' are present. At the end of this reaction, 1 molecule of 'DNA polymerase epsilon:origin complex' is present.
Where:
  DNA polymerase epsilon = complex of POLE2, POLE4, POLE, POLE3
  DNA polymerase epsilon:origin complex = complex of origin of replication, DNA polymerase epsilon
Evidence (PubMed): 12045100
Leads to: step 7

Step 7. DNA polymerase alpha:primase binds at the origin
Inputs: primosome + DNA polymerase epsilon:origin complex
Outputs: DNA polymerase alpha:primase:DNA polymerase alpha:origin complex
Location: nucleoplasm
Positive regulators: CDK:DDK:MCM10:active pre-replicative complex:CDC45:RPA1-4
DNA polymerase alpha:primase is comprised of four subunits, p180, p70, p58, and p49. The two primase subunits, p58 and p49, form a tight complex. The p49 subunit contains the DNA primase activity and one role of p58 appears to be tethering p49 to p180, the DNA polymerase catalytic subunit. The fourth subunit, p70, binds p180 and may tether the DNA polymerase alpha:primase complex to Cdc45.
Where:
  primosome = complex of POLA2, POLA1, PRIM1:PRIM2
  PRIM1:PRIM2 = complex of PRIM2, PRIM1
  DNA polymerase alpha:primase:DNA polymerase alpha:origin complex = complex of primosome, DNA polymerase epsilon:origin complex
Evidence (PubMed): 8253737, 12045100, 10757793, 10882098, 11395402
Leads on, in another pathway, to: The primase component of DNA polymerase:primase synthesizes a 6-10 nucleotide RNA primer at the origin (in DNA replication initiation)

Step 8. Mcm2-7 is phosphorylated by DDK
Inputs: MCM2-7 + ATP
Outputs: ADP + p-MCM2-7
Location: nucleoplasm
Enzyme or catalyst: DDK, protein tyrosine kinase activity (EC 2.7.10.2)
At the beginning of this reaction, 1 molecule of 'Mcm2-7 complex', and 1 molecule of 'ATP' are present. At the end of this reaction, 1 molecule of 'phosphorylated Mcm2-7 complex', and 1 molecule of 'ADP' are present.
This reaction takes place in the 'nucleus' and is mediated by the 'kinase activity' of 'DDK'.
Where:
  p-MCM2-7 = complex of MCM2-7, Pi
Evidence (PubMed): 10846177

Step 9. CDT1 binds geminin
Inputs: GMNN + CDT1
Outputs: CDT1:GMNN
Location: nucleoplasm
Geminin (GMNN) tightly binds to CDT1 and inhibits CDT1-mediated loading of the MCM2-7 complex to replication origins. During cell cycle, CDT1 is present only in G1 and S phases, while geminin is present in S and G2 phases. Geminin is thought to prevent inappropriate firing of replication origins during the G2 phase in multicellular eukaryotes (Wohlschlegel et al. 2000).
It has also been proposed that, instead of inhibiting CDT1-mediated loading of the MCM2-7 complex to ORC and CDC6 at the origins of replication, geminin binds to the pre-replicative complex and inhibits its transition to a state competent for initiation of DNA replication (Wu et al. 2014). The study by Wu et al. 2014, however, used recombinant, overexpressed human proteins, and did not take into account cell-cycle regulated expression of CDT1, CDC6 and geminin.
Where:
  CDT1:GMNN = complex of GMNN, CDT1
Evidence (PubMed): 11125146, 25231993

Members (33): CDC45, CDC6, CDC7, CDK2, CDT1, DBF4, GMNN, MCM10, MCM2, MCM3, MCM4, MCM5, MCM6, MCM7, MCM8, ORC1, ORC2, ORC3, ORC4, ORC5, ORC6, POLA1, POLA2, POLE, POLE2, POLE3, POLE4, PRIM1, PRIM2, RPA1, RPA2, RPA3, RPA4